Pathway figure: Molecular and signaling changes between a normal melanocyte and a melanocytic melanocyte
Paper: Emerging Technologies for Timely Point‐of‐Care Diagnostics of Skin Cancer. Jarrod L. Thomas, et al. Glob Chall. 2025 May;9(5). PMC12065104, F5
Text mining of the figure suggests these Homo sapiens genes: PTEN, NF1, CDK4, CDK6, MDM2, IFNG, IFNR, JAK1, JAK2, STAT1, IRF1

Caption: Molecular and signaling changes between a normal melanocyte and a melanocytic melanocyte. The changes in signaling pathways, growth and transcription factors associated with melanoma development in contrast to a normal melanocyte, figure adapted from Schadendorf et al.[ 113 ] Copyright 2018, The Lancet ‐ Elsevier
